Pathway: 2-deoxy-D-ribose 1-phosphate degradation
Organism: Ureaplasma parvum serovar 3 (strain ATCC 27815 / 27 / NCTC 11736)

Class: Carbohydrate degradation

Sub-pathway: D-glyceraldehyde 3-phosphate and acetaldehyde from 2-deoxy-alpha-D-ribose 1-phosphate
Step 2 of 2: Deoxyribose-phosphate aldolase, gene deoC (UPA3_0624), UniProt B1AJM6, EC 4.1.2.4
  2-deoxy-D-ribose 5-phosphate = D-glyceraldehyde 3-phosphate + acetaldehyde [RHEA:12821]
  Location: Cytoplasm
  Function: Catalyzes a reversible aldol reaction between acetaldehyde and D-glyceraldehyde 3-phosphate to generate 2-deoxy-D-ribose 5-phosphate.
  Evidence for the pathway: by sequence model
